MNXR187023: reaction in the MetaNetX namespace

Reaction: acetyl-CoA + N-terminal L-methionyl-L-tyrosine residue = CoA
Not balanced or not checked.
Compounds:
- acetyl-CoA (MNXM1104266; chebi:57288), C23H34N7O17P3S, charge -4, SMILES CC(=O)SCCNC(=O)CCNC(=O)[C@H](O)C(C)(C)COP(=O)([O-])OP(=O)([O-])OC[C@H]1O[C@@H](N2C=NC3=C2N=CN=C3N)[C@H](O)[C@@H]1OP(=O)([O-])[O-]
- N-terminal L-methionyl-L-tyrosine residue (MNXM163494; chebi:133385), C14H20N2O3S*, charge 1, SMILES [*]C(=O)[C@H](CC1=CC=C(O)C=C1)NC(=O)[C@@H]([NH3+])CCSC
- CoA (MNXM727276; chebi:57287), C21H32N7O16P3S, charge -4, SMILES CC(C)(COP(=O)([O-])OP(=O)([O-])OC[C@H]1O[C@@H](N2C=NC3=C2N=CN=C3N)[C@H](O)[C@@H]1OP(=O)([O-])[O-])[C@@H](O)C(=O)NCCC(=O)NCCS

The same reaction in each source database:
- ModelSEED rxn46703: Acetyl-CoA + L-methionyl-L-tyrosinyl-Protein = CoA + H+
